# FG syndrome
KEGG disease H00894
Also called: Opitz-Kaveggia syndrome
Category: Congenital malformation

FG syndrome (FGS), also known as Opitz-Kaveggia syndrome, is a rare X-linked multiple congenital anomaly/mental retardation (MCA/MR) disorder characterized by high clinical variability and genetic heterogeneity. The cardinal features of the syndrome are congenital hypotonia, delayed development of speech, relative macrocephaly (as compared to height and weight), anal anomalies or severe constipation, and dysmorphic facial features. Five loci have so far been linked to this phenotype on the X chromosome. A recurrent missense mutation in the MED12 gene has been identified as the cause for the subset of FGS cases. Filamin A gene (FLNA) and CASK gene mutations could be another causes of FG syndrome.

## Genes
* (FGS1) MED12 (mediator complex subunit 12)
* (FGS2) FLNA (filamin A)
* (FGS4) CASK (calcium/calmodulin dependent serine protein kinase)

## Pathways
* MAPK signaling pathway (hsa04010)
* Thyroid hormone signaling pathway (hsa04919)
* Focal adhesion (hsa04510)
* Integrin signaling (hsa04518)

## Networks
* IgSF CAM signaling (nt06546)
* Integrin signaling (nt06548)

## Classification
* Human diseases in ICD-11 classification > 20 Developmental anomalies > Multiple developmental anomalies or syndromes > LD2F  Syndromes with multiple structural anomalies, without predominant body system involvement
* Pathway-based classification of diseases > Cellular processes > nt06546  IgSF CAM signaling
* Pathway-based classification of diseases > Cellular processes > nt06548  Integrin signaling

## Cross-references
* ICD-11: LD2F.1Y
* MeSH: C537923
* OMIM: 305450 300321 300422

## References
* Risheg H et al. A recurrent mutation in MED12 leading to R961W causes Opitz-Kaveggia syndrome. Nat Genet 39:451-3 (2007) PMID:17334363 [MED12]
* Unger S et al. Filamin A mutation is one cause of FG syndrome. Am J Med Genet A 143A:1876-9 (2007) PMID:17632775 [FLNA]
* Piluso G et al. A missense mutation in CASK causes FG syndrome in an Italian family. Am J Hum Genet 84:162-77 (2009) PMID:19200522 [CASK]
